Organism: Homo sapiens
Source: DisGeNet, disease

Members (12):
- BDNF, CHRNA3, CHRNA4, CHRNA5, CHRNA6, CHRNB3, CYP2A6, CYP2B6, EGLN2, GABBR2, HINT1, SLC6A3

Category: TOBACCO ADDICTION, SUSCEPTIBILITY TO (finding)